Relations of Homo sapiens SDHAF2 in Comparative Toxicogenomics Database, through Pathway Commons

SDHAF2 is affected by (-)-epigallocatechin 3-gallate [PMID 22079256]; aflatoxin B1 [PMID 27153756]; aristolochic acid A [PMID 33212167]; atrazine [PMID 22378314]; benzo[a]pyrene [PMID 27901495]; cylindrospermopsin [PMID 24921660]; dicrotophos [PMID 28302478]; disodium selenite [PMID 18175754]; doxorubicin [PMID 29803840]; isobutanol [PMID 29432896]; leflunomide [PMID 28988120, 29427785]; potassium chromate [PMID 22079256]; valproic acid [PMID 17292431, 25979313].